ycaR-kdsB
Escherichia coli K-12 MG1655, RegulonDB 14.5

Location: 970673-971598, forward strand
Promoter sequences: the transcription start is the capital letter

Genes in order:
1. ycaR (b0917): PF03966 family protein YcaR
2. kdsB (b0918): 3-deoxy-manno-octulosonate cytidylyltransferase

Transcription units:
- ycaR, kdsB, from promoter ycaRp (sigma70), start -31 from ycaR, sequence tgattgccgcaccggctgggaaatagaccccgtcgcataaatgattatgataagatttatGcattcataacccgatccatc. Weak evidence.
